A KEGG ortholog group

Reactions catalysed:
- all-trans-Phytofluene + Acceptor <=> all-trans-zeta-Carotene + Reduced acceptor (R04787)
- all-trans-zeta-Carotene + Reduced acceptor + Oxygen <=> all-trans-Neurosporene + 2 H2O + Acceptor (R04798)
- all-trans-Neurosporene + Reduced acceptor + Oxygen <=> Lycopene + Acceptor + 2 H2O (R04800)
- Lycopene + Reduced acceptor + Oxygen <=> 3,4-Dehydrolycopene + Acceptor + H2O (R07518)
- 15-cis-Phytoene + Acceptor <=> all-trans-Phytofluene + Reduced acceptor (R09692)

Pathways:
- Carotenoid biosynthesis (map00906)
- Metabolic pathways (map01100)
- Biosynthesis of secondary metabolites (map01110)

Modules:
- Lycopene biosynthesis, geranylgeranyl-PP => lycopene (M00097)
- Neurosporaxanthin biosynthesis, fungi, lycopene => neurosporaxanthin (M01042)

Functional classification:
- Enzymes > 1. Oxidoreductases > 1.3  Acting on the CH-CH group of donors > 1.3.99  With unknown physiological acceptors > 1.3.99.30  this ortholog

This ortholog is phytoene desaturase (3,4-didehydrolycopene-forming).
KEGG ortholog K15745
Symbol: AL1
EC: 1.3.99.30

Cross-references:
- GO: 0016166

References:
- Hausmann A and Sandmann G. A single five-step desaturase is involved in the carotenoid biosynthesis pathway to beta-carotene and torulene in Neurospora crassa. Fungal Genet Biol 30:147-53 (2000) doi:10.1006/fgbi.2000.1212
- Estrada AF et al. Novel apocarotenoid intermediates in Neurospora crassa mutants imply a new biosynthetic reaction sequence leading to neurosporaxanthin formation. Fungal Genet Biol 45:1497-505 (2008) doi:10.1016/j.fgb.2008.09.001
